onvansertib
Type: synthetic organic

Targets:
1. fms related receptor tyrosine kinase 3 [FLT3] (inhibitor, inhibition; pIC50 6.3; human; PMID 21470862)
2. polo like kinase 1 [PLK1] (inhibitor, inhibition; pIC50 8.7; human; PMID 21470862)
3. polo like kinase 2 [PLK2] (inhibitor, inhibition; pIC50 5.0; human; PMID 21470862)
4. polo like kinase 3 [PLK3] (inhibitor, inhibition; pIC50 5.0; human; PMID 21470862)